darodipine
Homo sapiens, Comparative Toxicogenomics Database, MeSH C034600

Effects on cell and tissue processes:
- darodipine results in increased regulation of heart rate, in Heart (PMID 3653222)
